Organism: Rattus norvegicus
Source: PhosphoSitePlus regulatory sites

Modified sites with a known effect (2):
- T497 phosphorylation: MDGVTTRtFCGTPDY | domain Pkinase | function: activity, induced | PMID 25477822
- S657 phosphorylation: QSDFEGFsYVNPQFV | domain Pkinase_C | process: signaling pathway regulation | note: diabetes-type1 and type2-related signaling in brain | PMID 23490331

Protein: Prkca (protein kinase C, alpha)
Protein type: EC 2.7.11.13; KINASE; Kinase, protein; Oncoprotein; Protein kinase, AGC; Protein kinase, Ser/Thr (non-receptor)
UniProt: P05696
